Text mining of the figure suggests these Homo sapiens genes: BAX, ATR, CASP9, CASP3
Text mining of the figure suggests these Mus musculus genes: Fasl, oh, Bax, Casp12, Atr, Ba2

Caption: Mathematical model of the apoptotic pathways induced by cisplatin. (A) Schematic description of the apoptotic pathways induced by cisplatin. (B) Simplified model of apoptotic pathways. Cisplatin activates the three major pathways of apoptosis: i) the extrinsic pathway mediated by death receptors; ii) the intrinsic pathway centered on mitochondria; iii) the endoplasmic reticulum (ER)-stress pathway. Solid arrows denote chemical reactions or upregulation; those terminated by a bar denote inhibition or downregulation.
Paper: Computational modeling of apoptotic signaling pathways induced by cisplatin. Ji-Young Hong, et al. BMC Syst Biol. 2012;6:122-122. PMC3532179, F1
Pathway figure: Mathematical model of the apoptotic pathways induced by cisplatin
